# hsa-miR-6859-5p

Organism: Homo sapiens
Source: miRTarBase
Content: experimentally tested microRNA to target interactions; genes are those of the organism named

Weak evidence from HITS-CLIP, PMID 19536157 (1):
HDGFL3

Weak evidence from HITS-CLIP, PMID 23313552 (4):
PURB, CYB561, AQP3, BAHD1

Weak evidence from HITS-CLIP, PMID 23824327 (5):
- DDR2 (discoidin domain receptor tyrosine kinase 2)
- DERL2 (derlin 2)
- PPP1CC (protein phosphatase 1 catalytic subunit gamma)
- RELA (RELA proto-oncogene, NF-kB subunit)
- TMEM170B (transmembrane protein 170B)

Weak evidence from HITS-CLIP, PMID 27418678 (1):
NFIC

Weak evidence from PAR-CLIP, PMID 20371350 (23):
ALG14 CCDC80 CMTM4 COA1 COX6B1 CPE CPNE2 DIP2A FAM241A FHIP1A GRPEL2 IGF1R KPNA6 RAB32 RAB6C SLC67A2 SON SULT1B1 TMED10 TRIM67 VAMP8 WRN YAP1

Weak evidence from PAR-CLIP, PMID 21572407 (8):
PNRC2, ASB16, RPS6KA3, ZNF460, SC5D, PEX11B, FMC1-LUC7L2, LUC7L2

Weak evidence from PAR-CLIP, PMID 22012620 (5):
CELF1, ZNF566, FSIP2, BCL7A, CECR2

Weak evidence from PAR-CLIP, PMID 22100165 (6):
ELP2, PLA2G5, AGPS, VNN3P, PYGO1, EMX1

Weak evidence from PAR-CLIP, PMID 22291592 (1):
- PRR5L (proline rich 5 like)

Weak evidence from PAR-CLIP, PMID 23446348 (10):
BGN, CCND2, EIF1AX, FERRY3, FKBP1A, GINS4, HDGF, MRPL51, SRSF4, TM9SF3

Weak evidence from PAR-CLIP, PMID 23592263 (69):
- USB1 (U6 snRNA biogenesis phosphodiesterase 1)
- SFMBT2 (Scm like with four mbt domains 2)
- BTG2 (BTG anti-proliferation factor 2)
- FARSA (phenylalanyl-tRNA synthetase subunit alpha)
- PRSS16 (serine protease 16)
- CASKIN1 (CASK interacting protein 1)
- RBM28 (RNA binding motif protein 28)
- SACK1G (scaffolding CK1 anchoring protein G)
- B4GALT1 (beta-1,4-galactosyltransferase 1)
- LGALS3BP (galectin 3 binding protein)
- IP6K1 (inositol hexakisphosphate kinase 1)
- PLEKHM2 (pleckstrin homology and RUN domain containing M2)
- IDH3A (isocitrate dehydrogenase (NAD(+)) 3 catalytic subunit alpha)
- PABPC1L2B (poly(A) binding protein cytoplasmic 1 like 2B)
- TACR3 (tachykinin receptor 3)
- SPRED1 (sprouty related EVH1 domain containing 1)
- HSP90AA1 (heat shock protein 90 alpha family class A member 1)
- PHF19 (PHD finger protein 19)
- IGFBP5 (insulin like growth factor binding protein 5)
- IPMK (inositol polyphosphate multikinase)
- PIM3 (Pim-3 proto-oncogene, serine/threonine kinase)
- TUBB2A (tubulin beta 2A class IIa)
- GNL1 (G protein nucleolar 1)
- AMOTL2 (angiomotin like 2)
- CCDC86 (coiled-coil domain containing 86)
- TMEM43 (transmembrane protein 43)
- SMKR1 (small lysine rich protein 1)
- MANEA (mannosidase endo-alpha)
- PABPC1L2A (poly(A) binding protein cytoplasmic 1 like 2A)
- FABP3 (fatty acid binding protein 3)
- DNM2 (dynamin 2)
- ZC3H10 (zinc finger CCCH-type containing 10)
- DNAJB4 (DnaJ heat shock protein family (Hsp40) member B4)
- HMGA1 (high mobility group AT-hook 1)
- THEM6 (thioesterase superfamily member 6)
- TBC1D13 (TBC1 domain family member 13)
- MPDU1 (mannose-P-dolichol utilization defect 1)
- PRKAR2A (protein kinase cAMP-dependent type II regulatory subunit alpha)
- NHLRC3 (NHL repeat containing 3)
- SDC2 (syndecan 2)
- BACE2 (beta-secretase 2)
- RPS24 (ribosomal protein S24)
- SOD2 (superoxide dismutase 2)
- VCP (valosin containing protein)
- WIPF2 (WAS/WASL interacting protein family member 2)
- HIF3A (hypoxia inducible factor 3 subunit alpha)
- NLRP6 (NLR family pyrin domain containing 6)
- BTF3L4 (basic transcription factor 3 like 4)
- CD4 (CD4 molecule)
- ZFP91 (ZFP91 zinc finger protein, atypical E3 ubiquitin ligase)
- RAB15 (RAB15, member RAS oncogene family)
- AFF2 (ALF transcription elongation factor 2)
- GAP43 (growth associated protein 43)
- MID1 (midline 1)
- ZNF134 (zinc finger protein 134)
- ANKRD45 (ankyrin repeat domain 45)
- MAP2K7 (mitogen-activated protein kinase kinase 7)
- WASL (WASP like actin nucleation promoting factor)
- RNF217 (ring finger protein 217)
- CDK2 (cyclin dependent kinase 2)
- SPINDOC (spindlin interactor and repressor of chromatin binding)
- IGDCC4 (immunoglobulin superfamily DCC subclass member 4)
- DUSP7 (dual specificity phosphatase 7)
- UCK1 (uridine-cytidine kinase 1)
- TTC14 (tetratricopeptide repeat domain 14)
- SAMD4B (sterile alpha motif domain containing 4B)
- PIN1 (peptidylprolyl cis/trans isomerase, NIMA-interacting 1)
- ENTHD1 (ENTH domain containing 1)
- ZNF444 (zinc finger protein 444)

Weak evidence from PAR-CLIP, PMID 23708386 (1):
EIPR1

Weak evidence from PAR-CLIP, PMID 24398324 (5):
KRAS, SFT2D2, AMOTL1, RNF185, MDM2

Weak evidence from PAR-CLIP, PMID 26701625 (32):
- ACACA (acetyl-CoA carboxylase alpha)
- RPS6KA4 (ribosomal protein S6 kinase A4)
- UBL5 (ubiquitin like 5)
- CLUH (CLUH binding protein of NUMT mRNA)
- CFL1 (cofilin 1)
- TMEM167A (transmembrane protein 167A)
- HNRNPA0 (heterogeneous nuclear ribonucleoprotein A0)
- NPLOC4 (NPL4 homolog, ubiquitin recognition factor)
- C1QTNF1 (C1q and TNF related 1)
- HGS (hepatocyte growth factor-regulated tyrosine kinase substrate)
- TSKU (tsukushi, small leucine rich proteoglycan)
- TMEM138 (transmembrane protein 138)
- PLEKHM1 (pleckstrin homology and RUN domain containing M1)
- ADGRL1 (adhesion G protein-coupled receptor L1)
- TRIR (telomerase RNA component interacting RNase)
- PRR14L (proline rich 14 like)
- ISCU (iron-sulfur cluster assembly enzyme)
- ITM2C (integral membrane protein 2C)
- RNF187 (ring finger protein 187)
- PDGFB (platelet derived growth factor subunit B)
- C1orf115 (chromosome 1 open reading frame 115)
- DBN1 (drebrin 1)
- TUBB (tubulin beta class I)
- TMEM127 (transmembrane protein 127)
- SATB2 (SATB homeobox 2)
- CLDN4 (claudin 4)
- CTXN1 (cortexin 1)
- POM121C (POM121 transmembrane nucleoporin C)
- KHNYN (KH and NYN domain containing)
- RHBDF2 (rhomboid 5 homolog 2)
- SMG1 (SMG1 nonsense mediated mRNA decay associated PI3K related kinase)
- SLC26A9 (solute carrier family 26 member 9)

Weak evidence from PAR-CLIP, PMID 27292025 (11):
ATP6V1E1 DCBLD2 DRG1 ERGIC1 FIGN HMGN2 MAN1A2 NBPF11 OTUD4 TCP1 UNC5CL
